4-Ene-VPA (cpd16450) in ModelSEED biochemistry

formula C8H13O2, charge -1, mass 141.0; SMILES C=CCC(CCC)C(=O)[O-]; InChIKey UMYDNZXEHYSVFY-UHFFFAOYSA-M

Synonyms: 2-n-Propyl-4-pentenoic acid; 4-En-valproic acid

KEGG C16648

Formed in:
- Valproic acid <=> 2 H+ + 4-Ene-VPA (rxn11851, EC 1.14.14.1)
Consumed in:
- 4-Ene-VPA <=> 2 H+ + 2,4-Diene-VPA (rxn11856)